Reaction: H(+) (MNXM1) + succinate (MNXM25) + L-methionine (MNXM738804) = methanethiol (MNXM652) + O-succinyl-L-homoserine (MNXM820)
Mass and charge balanced.
Compounds:
- H(+) (MNXM1; mnx:PROTON), H, charge 1, SMILES [H+]
- succinate (MNXM25; chebi:30031), C4H4O4, charge -2, SMILES O=C([O-])CCC(=O)[O-]
- L-methionine (MNXM738804; chebi:57844), C5H11NO2S, charge 0, SMILES CSCC[C@H]([NH3+])C(=O)[O-]
- methanethiol (MNXM652; chebi:16007), CH4S, charge 0, SMILES [H]SC([H])([H])[H]
- O-succinyl-L-homoserine (MNXM820; chebi:57661), C8H12NO6, charge -1, SMILES [NH3+][C@@H](CCOC(=O)CCC(=O)[O-])C(=O)[O-]

The same reaction in each source database:
- BiGG: H+ + L-Methionine + Succinate = O-Succinyl-L-homoserine + Methanethiol CH4S
- MetaCyc: O-succinyl-L-homoserine + methanethiol <=> L-methionine + succinate + H+
- ModelSEED: MTTL + O-Succinyl-L-homoserine = Succinate + L-Methionine + H+

Names: O succinylhomoserine lyase methanethiol; O-succinylhomoserine lyase (methanethiol); SHSL3; cystathionine gamma-synthase
EC numbers: 2.5.1.48 (cystathionine gamma-synthase); 4.2.99.9 (Transferred entry: 2.5.1.48)
Source identifiers: BiGG SHSL3, MetaCyc RXN-18602, ModelSEED rxn09948
MetaNetX MNXR104383
